Data on one enzyme class from the literature (BRENDA) (part 2 of 3)
Reaction: ethylnitronate + O2 = acetaldehyde + nitrite + other products

Substrates and products (continued):
- propyl-2-nitronate + O2 -> acetone + HNO2; Neurospora crassa [Gorlatova 1998]
- propyl-2-nitronate + O2 -> acetone + HNO2 (anionic); Cyberlindnera mrakii [Kido 1984c]
- propyl-2-nitronate + O2 -> NO2- + acetone; Cyberlindnera mrakii [Mijatovic 2008]
- propylnitronate + O2 -> ? + HNO2 (anionic, expression on the basis of the reactivity of propyl-2-nitronate with 2-nitropropane dioxygenase: 57.9); Cyberlindnera mrakii [Kido 1984c]
- undecan-6-nitronate + Cu(0) + N,N,N',N'-tetramethylethylenediamine + O2 -> undecan-6-one + (NO2)CuN,N,N',N'-tetramethylethylenediamine (with N,N-dimethylformamid (conversion: 66%) and pyridine (conversion: 67%) as solvent); Cyberlindnera mrakii [Balogh-Hergovich 1996]

Cofactors:
- cytochrome c (cytochrome c also inhibits the reaction and half-inhibition is found in the presence of 17 microM cytochrome c. The addition of cytochrome c to the reaction mixture containing 2-nitropropane and 2-nitropropane dioxygenase causes an increase in absorbance at 550 nm indicating the reduction of cytochrome c); Cyberlindnera mrakii [Kido 1978a]
- FAD; Cyberlindnera mrakii [Kido 1984b]
- FAD (Km: 0.00133 mM); Fusarium oxysporum [Kido 1978b]
- FAD (contains 0.95 mol of FAD per mol of enzyme); Cyberlindnera mrakii [Kido 1976a]
- FAD (contains 0.95 mol of FAD per mol of enzyme. The enzyme-bound FAD is reduced by 2-nitropropane under anaerobic conditions); Cyberlindnera mrakii [Kido 1976a]
- FAD (contains 1 mol FAD per mol of enzyme); Cyberlindnera mrakii [Kido 1984a]
- FAD (contains 1 mol FAD per mol of enzynme); Cyberlindnera mrakii [Kido 1984a]
- FAD (dependent); Cyberlindnera mrakii [Kido 1984c]
- FAD (enzyme contains FAD); Fusarium oxysporum [Gadda 1999]
- FMN; Pseudomonas aeruginosa, Mycobacterium tuberculosis, Metarhizium brunneum, Neurospora crassa [Ha 2006, Klinkenberg 2013, Cervantes Quintero 2020, Torres-Guzman 2021, Su 2019]
- FMN (2 mol of FMN per mol of subunit); Neurospora crassa [Gorlatova 1998]
- FMN (a flavoprotein); Pseudomonas aeruginosa [Vercammen 2015]
- FMN (binding of sodium nitrite to the enzyme enzymes induces spectral changes in the FMN cofactor bound at the active site of the enzyme); Neurospora crassa, Cyberlindnera mrakii [Francis 2009b]
- FMN (can partially replace FAD); Fusarium oxysporum [Kido 1978b]
- FMN (contains a mol of non-covalently bound FMN per mol of subunit, contains 0.84 FMN per monomer of enzyme); Neurospora crassa [Francis 2005]
- FMN (contains a tightly, but not covalently, bound flavin that is required for enzymatic activity); Neurospora crassa, Cyberlindnera saturnus, Pseudomonas aeruginosa [Gadda 2009]
- FMN (dependent); Neurospora crassa [Francis 2006]
- FMN (dependent on); Neurospora crassa, Cyberlindnera saturnus [Vodovoz 2020, Agniswamy 2018]
- FMN (dependent on, FMN-binding domain structure, overview); Pseudomonas aeruginosa [Salvi 2014]
- FMN (dependent on, stoichiometry of 0.84 FMN per 1 monomer of enzyme, noncovalently bound); Neurospora crassa [Francis 2005]
- FMN (dependent on, stoichiometry of 0.84 FMN per 1 monomer of enzyme, noncovalently bound, contains a mol of non-covalently bound FMN per mol of subunit, contains 0.84 FMN per monomer of enzyme); Neurospora crassa [Francis 2005]
- FMN (dependent, enzyme contains flavin mononucleotide as a prosthetic group, 2 mol of FMN per mol of subunit); Neurospora crassa [Gorlatova 1998]
- FMN (present in a 1:1 stoichiometry with the protein. The tight binding of sulfite (Kd = 0.09 mM, at pH 8 and 15°C) to the enzyme and the formation of the anionic flavosemiquinone upon anaerobic incubation with alkyl nitronates are consistent with the presence of a positively charged group in proximity of the N(1)-C(2)=O atoms of the FMN cofactor); Cyberlindnera mrakii [Mijatovic 2008]
- riboflavin 5'-phosphate (can partially replace FAD); Fusarium oxysporum [Kido 1978b]

Metals and ions:
- NMO contains no iron atom at the active site; Neurospora crassa, Cyberlindnera saturnus, Pseudomonas aeruginosa [Gadda 2009]
- addition of Cu2+ and Zn2+ shows no effect; Cyberlindnera mrakii [Kido 1984c]
- devoid of iron; Neurospora crassa [Francis 2005]
- the enzyme contains negligible amounts of iron, manganese, zinc, and copper ions, which are not catalytically relevant; Cyberlindnera mrakii [Mijatovic 2008]
- Fe (enzyme contains 1.09 gatom of iron per mol of enzyme); Cyberlindnera mrakii [Kido 1984a]
- Fe3+ (contains 1 g atom of non-heme iron per mol of enzyme); Cyberlindnera mrakii [Kido 1976a]
- Iron (stoichiometry of 0.02 FMN per 1 monomer of enzyme); Neurospora crassa [Francis 2005]

Activators (+):
- 2,2'-dipyridyl; Cyberlindnera mrakii [Kido 1976a]
- 2,4,6-tripyridyl-s-triazine; Cyberlindnera mrakii [Kido 1976a]
- o-phenanthroline; Cyberlindnera mrakii [Kido 1976a]

Inhibitors (-):
- 8% (w/v) PEG 3350 shows no significant effect on the enzyme activity; Cyberlindnera saturnus [Agniswamy 2018]
- EDTA does not inhibit the enzyme significantly. Iodoacetate is almost ineffective; Cyberlindnera mrakii [Kido 1976a]
- inhibition by superoxide dismutase and various scavengers for superoxide; phenol, tryptophan, and tryptamine show no effect on the reaction; Cyberlindnera mrakii [Kido 1978a]
- no inhibition by valeric acid and EDTA; Pseudomonas aeruginosa [Ha 2006]
- no inhibition: tiron, superoxide dismutase, EDTA, cysteine, epinephrine, NADH, NADPH, and 2-mercaptoethanol; Fusarium oxysporum [Kido 1978b]
- not affected by hydroxyl radical scavengers such as mannitol; Cyberlindnera mrakii [Kido 1984c]
- superoxide dismutase and catalase have no effect on the enzymatic activity; Cyberlindnera mrakii [Mijatovic 2008]
- 2-mercaptoethanol; Cyberlindnera mrakii [Kido 1976a]
- 2-mercaptoethanol (1 mM, relative activity remaining 2%); Neurospora crassa [Gorlatova 1998]
- 2-mercaptoethanol (not inhibitory); Fusarium oxysporum [Kido 1978b]
- 3-(3,4-dihydroxyphenyl)-L-Ala; Cyberlindnera mrakii [Kido 1978a]
- 3-nitro-1-propionate (competitive inhibitor, pH 7.0, 30°C); Fusarium oxysporum [Gadda 1999]
- 4-hydroxy-2,2,6,6-tetramethyl-piperidinooxy radical; Cyberlindnera mrakii [Kido 1984c]
- 5-hydroxytryptophan; Cyberlindnera mrakii [Kido 1978a]
- 8-hydroxyquinoline (strong inhibition); Cyberlindnera mrakii [Kido 1976a]
- acetone (inhibits competitively against 2-nitropropane, no inhibitory effect against O2); Cyberlindnera mrakii [Kido 1978a]
- alpha-Naphthol; Cyberlindnera mrakii [Kido 1978a]
- Butanal (competitive inhibitor with respect to ethylnitronate as substrate); Cyberlindnera mrakii [Francis 2009b]
- catechol; Cyberlindnera mrakii [Kido 1978a]
- cysteine (marked decrease in enzyme activity); Cyberlindnera mrakii [Kido 1976a]
- cytochrome c (0.04 mM, relative activity remaining 34%); Neurospora crassa [Gorlatova 1998]
- cytochrome c (O2 scavenger); Cyberlindnera mrakii [Kido 1984c]
- cytochrome c (competitive inhibitor); Cyberlindnera mrakii [Kido 1978a]
- dithiothreitol; Cyberlindnera mrakii [Kido 1984c]
- dithiothreitol (1 mM, complete inhibition); Neurospora crassa [Gorlatova 1998]
- EDTA (1 mM, relative activity remaining 95%); Neurospora crassa [Gorlatova 1998]
- epinephrine; Cyberlindnera mrakii [Kido 1984c]
- epinephrine (competitive inhibitor); Cyberlindnera mrakii [Kido 1978a]
- ethylnitronate; Neurospora crassa [Francis 2008]
- GSH; Cyberlindnera mrakii [Kido 1984c]
- GSH (5 mM, relative activity remaining 28%); Neurospora crassa [Gorlatova 1998]
- GSH (marked decrease in enzyme activity); Cyberlindnera mrakii [Kido 1976a]
- hexanal (competitive inhibitor with respect to ethylnitronate as substrate); Cyberlindnera mrakii [Francis 2009b]
- HgCl2; Fusarium oxysporum [Kido 1978b]
- HgCl2 (moderate and potent inhibitor); Cyberlindnera mrakii [Kido 1976a]
- hydroquinone; Cyberlindnera mrakii [Kido 1978a]
- iodoacetate (1 mM, complete inhibition); Neurospora crassa [Gorlatova 1998]
- KBr; Neurospora crassa [Francis 2009b]
- KBr (competitive inhibitor with respect to ethylnitronate as substrate); Cyberlindnera mrakii [Francis 2009b]
- KCl; Neurospora crassa [Francis 2009b]
- KCl (competitive inhibitor with respect to ethylnitronate as substrate); Cyberlindnera mrakii [Francis 2009b]
- KCN (strongly); Fusarium oxysporum [Kido 1978b]
- KF; Neurospora crassa [Francis 2009b]
- KF (competitive inhibitor with respect to ethylnitronate as substrate); Cyberlindnera mrakii [Francis 2009b]
- KI; Neurospora crassa [Francis 2009b]
- KI (competitive inhibitor with respect to ethylnitronate as substrate); Cyberlindnera mrakii [Francis 2009b]
- m-Nitrobenzoate; Neurospora crassa [Francis 2006]
- N-ethylmaleimide; Cyberlindnera mrakii, Fusarium oxysporum [Kido 1976a, Kido 1978b]
- NaBH4; Cyberlindnera mrakii [Kido 1984c]
- NADH (O2 scavenger); Cyberlindnera mrakii [Kido 1984c]
- NADH (competitive inhibitor. Oxygenation is inhibited approximately 86% by 0.1 mM NADH, although NAD+ and NADP+ are ineffective even at 1 mM. During the inhibition, NADH and NADPH are oxidized); Cyberlindnera mrakii [Kido 1978a]
- NADPH (competitive inhibitor. oxygenation is inhibited approximately 100% by 0.1 mM NADPH, respectively, although NAD+ and NADP+ are ineffective even at 1 mM. During the inhibition, NADH and NADPH are oxidized); Cyberlindnera mrakii [Kido 1978a]
- NaHSO3; Cyberlindnera mrakii [Kido 1976a]
- NaNO2 (competitive inhibitor with respect to ethylnitronate as substrate); Cyberlindnera mrakii, Neurospora crassa [Francis 2009b]
- NaNO3; Neurospora crassa [Francis 2009b]
- NaNO3 (competitive inhibitor with respect to ethylnitronate as substrate); Cyberlindnera mrakii [Francis 2009b]
- NEM; Cyberlindnera mrakii, Fusarium oxysporum [Kido 1976a, Kido 1978b]
- nitrite (inhibits noncompetitively against 2-nitropropane, functioned as a noncompetitive inhibitor against oxygen in the presence of excess 2-nitropropane (50 mM)); Cyberlindnera mrakii [Kido 1978a]
- Nitro blue tetrazolium; Cyberlindnera mrakii [Kido 1984c]
- Nitro blue tetrazolium (2.5 mM, relative activity remaining 10%); Neurospora crassa [Gorlatova 1998]
- Nitromethane (inhibits noncompetitively); Cyberlindnera mrakii [Kido 1976a]
- p-chloromercuribenzoate; Cyberlindnera mrakii, Fusarium oxysporum [Kido 1976a, Kido 1978b]
- PCMB; Cyberlindnera mrakii, Fusarium oxysporum [Kido 1976a, Kido 1978b]
- pentanal (competitive inhibitor with respect to ethylnitronate as substrate); Cyberlindnera mrakii [Francis 2009b]
- phloroglucinol; Cyberlindnera mrakii [Kido 1978a]
- propanal (competitive inhibitor with respect to ethylnitronate as substrate); Cyberlindnera mrakii [Francis 2009b]
- pyrogallol; Cyberlindnera mrakii [Kido 1978a]
- resorcinol; Cyberlindnera mrakii [Kido 1978a]
- serotonin; Cyberlindnera mrakii [Kido 1978a]
- Superoxide dismutase; Cyberlindnera mrakii, Mycobacterium tuberculosis [Kido 1978a, Klinkenberg 2013]
- Superoxide dismutase (Cu and Zn-superoxide dismutase of bovine blood, Mn-superoxide dismutases of bacilli, Fe-superoxide dismutase of Serratia marcescens); Cyberlindnera mrakii [Kido 1984c]
- Superoxide dismutase (complete inhibition); Neurospora crassa [Gorlatova 1998]
- Superoxide dismutase (not inhibitory); Fusarium oxysporum [Kido 1978b]
- Thiophenol; Cyberlindnera mrakii [Kido 1978a]
- Tiron (i.e. pyrocatechol-3,5-disulfonate disodium salt); Cyberlindnera mrakii [Kido 1978a, Kido 1984c]
- Tiron (i.e. pyrocatechol-3,5-disulfonate disodium salt; i.e. pyrocatechol-3,5-disulfonate disodium salt, strong inhibition); Cyberlindnera mrakii [Kido 1976a]
- Tiron (no inhibition); Fusarium oxysporum [Kido 1978b]

Ki:
- 0.95 mM for KI (pH 7.4, 30°C); Neurospora crassa [Francis 2009b]
- 1.2 mM for ethylnitronate (30°C, pH 9.5, mutant enzyme H196N); Neurospora crassa [Francis 2008]
- 1.7 mM for NaNO3 (pH 7.4, 30°C); Neurospora crassa [Francis 2009b]
- 1.9 mM for NaNO3 (pH 7.4, 30°C); Neurospora crassa [Francis 2009b]
- 100 mM for ethylnitronate (30°C, pH 9.5, wild-type enzyme); Neurospora crassa [Francis 2008]
- 11.3 mM for KCl (pH 7.4, 30°C); Neurospora crassa [Francis 2009b]
- 12 mM for NaNO3 (pH 7.4, 30°C); Cyberlindnera mrakii [Francis 2009b]
- 125 mM for KF (pH 7.4, 30°C); Cyberlindnera mrakii [Francis 2009b]
- 20 mM for KBr (pH 7.4, 30°C); Cyberlindnera mrakii [Francis 2009b]
- 3.1 mM for 3-nitro-1-propionate; Fusarium oxysporum [Gadda 1999]
- 3.1 mM for 3-nitro-1-propionate (competitive inhibitor, pH 7.0, 30°C); Fusarium oxysporum [Gadda 1999]
- 30 mM for KCl (pH 7.4, 30°C); Cyberlindnera mrakii [Francis 2009b]
- 4 mM for KBr (pH 7.4, 30°C); Neurospora crassa [Francis 2009b]
- 58 mM for pentanal (pH 7.4, 30°C); Cyberlindnera mrakii [Francis 2009b]
- 58 mM for propanal (pH 7.4, 30°C); Cyberlindnera mrakii [Francis 2009b]
- 6 mM for KI (pH 7.4, 30°C); Cyberlindnera mrakii [Francis 2009b]
- 60 mM for Butanal (pH 7.4, 30°C); Cyberlindnera mrakii [Francis 2009b]
- 60 mM for hexanal (pH 7.4, 30°C); Cyberlindnera mrakii [Francis 2009b]
- 77 mM for KF (pH 7.4, 30°C); Neurospora crassa [Francis 2009b]
- 9.8 mM for NaNO2 (pH 7.4, 30°C); Cyberlindnera mrakii [Francis 2009b]

KM:
- Km-value for O2 (wild-type enzyme) is below 0.005 mM; Neurospora crassa [Francis 2008]
- kinetic parameters of reductive half reaction; Cyberlindnera mrakii [Francis 2009b]
- kinetics, steady-state kinetic mechanism; Neurospora crassa [Francis 2005]
- steady-state kinetic mechanism; Pseudomonas aeruginosa [Salvi 2014]
- steady-state kinetic mechanism with ethylnitronate, overview; Neurospora crassa [Gadda 2009]
- 0.001 mM for O2 (Km less or equal 0.001 mM, with 3-nitropropionic acid as cosubstrate, at pH 7.4 and 30°C); Neurospora crassa [Vodovoz 2020]
- 0.00133 mM for FAD; Fusarium oxysporum [Kido 1978b]
- 0.005 mM for O2 (30°C, pH 8, wild-type enzyme, ethylnitronate as a substrate); Neurospora crassa [Francis 2008]
- 0.005 mM for O2 (with ethyl nitronate at pH 8.0 and 30°C); Neurospora crassa [Francis 2006]
- 0.005 mM for O2 (with ethyl nitronate at pH 8.0 and 30°C; with nitroethane at pH 9.0 and 30°C); Neurospora crassa [Francis 2006]
- 0.005 mM for O2 (with nitroethane at pH 9.0 and 30°C); Neurospora crassa [Francis 2006]
- 0.009 mM for O2 (Km less or equal 0.009 mM, with propionate 3-nitronate as cosubstrate, at pH 7.4 and 30°C); Neurospora crassa [Vodovoz 2020]
- 0.01 mM for O2 (with nitroethane at pH 6.0 and 30°C); Neurospora crassa [Francis 2006]
- 0.02 mM for O2 (with either ethyl nitronate or nitroethane at pH 6.0 and 30°C); Neurospora crassa [Francis 2006]
- 0.034 mM for O2 (30°C, pH 8, mutant enzyme H196N); Neurospora crassa [Francis 2008]
- 0.034 mM for O2 (30°C, pH 8, mutant enzyme H196N, ethylnitronate as a substrate); Neurospora crassa [Francis 2008]
- 0.045 mM for O2 (with ethyl nitronate at pH 9.0 and 30°C); Neurospora crassa [Francis 2006]
- 0.06 mM for propionate 3-nitronate (pH 5.5, 30°C); Cyberlindnera saturnus [Smitherman 2013]
- 0.08 mM for O2 (pH 5.5, 30°C); Cyberlindnera saturnus [Smitherman 2013]
- 0.11 mM for propionate-3-nitronate (pH 7.5, 30°C, recombinant enzyme); Pseudomonas aeruginosa [Salvi 2014]
- 0.15 mM for propionate 3-nitronate (at pH 7.4 and 30°C); Neurospora crassa [Vodovoz 2020]
- 0.27 mM for propionate-3-nitronate (pH 7.4, 30°C); Cyberlindnera saturnus [Francis 2012]
- 0.277 mM for O2; Cyberlindnera mrakii [Kido 1978a]
- 0.3 mM for O2; Cyberlindnera mrakii [Kido 1984a, Kido 1976a]
- 0.34 mM for propionate-3-nitronate (pH 7.4, 30°C); Neurospora crassa [Francis 2012]
- 0.34 mM for propionate-3-nitronate (pH and temperature not specified in the publication); Neurospora crassa [Torres-Guzman 2021]
- 0.45 mM for 1-Nitropropane (at pH 6.5 and 28°C); Metarhizium brunneum [Cervantes Quintero 2020]
- 0.58 mM for 3-nitropropionate (pH 7.4, 30°C); Neurospora crassa [Francis 2012]
- 0.58 mM for 3-nitropropionate (pH and temperature not specified in the publication); Neurospora crassa [Torres-Guzman 2021]
- 0.59 mM for 3-Nitro-2-butanol (anionic form of substrate); Cyberlindnera mrakii [Kido 1984a]
- 0.59 mM for 3-Nitro-2-butanol (anionic form of the substrate); Cyberlindnera mrakii [Kido 1984a]
- 0.9 mM for Nitrocyclohexane; Fusarium oxysporum [Kido 1978b]
- 1 mM for nitroethane; Fusarium oxysporum [Kido 1978b]
- 1.04 mM for 3-Nitro-2-pentanol (anionic form of substrate); Cyberlindnera mrakii [Kido 1984a]
- 1.04 mM for 3-Nitro-2-pentanol (anionic form of the substrate); Cyberlindnera mrakii [Kido 1984a]
- 1.3 mM for 1-Nitropropane (at pH 6.5 and 28°C); Metarhizium brunneum [Cervantes Quintero 2020]
- 1.4 mM for 1-nitrohexane (in 50 mM Tris-HCl, pH 8 at 30°C); Neurospora crassa [Francis 2005]
- 1.4 mM for hexyl 1-nitronate (pH and temperature not specified in the publication); Neurospora crassa [Torres-Guzman 2021]
- 1.4 mM for hexyl-1-nitronate (in 50 mM Tris-HCl, pH 8 at 30°C); Neurospora crassa [Francis 2005]
- 1.54 mM for 1-Nitropropane; Fusarium oxysporum [Kido 1978b]
- 1.6 mM for 2-Nitropropane (at pH 6.5 and 28°C); Metarhizium brunneum [Cervantes Quintero 2020]
- 1.61 mM for 2-Nitropropane (anionic form of substrate); Cyberlindnera mrakii [Kido 1984a, Kido 1984c]
- 1.61 mM for 2-Nitropropane (anionic form of the substrate); Cyberlindnera mrakii [Kido 1984a]
- 1.61 mM for propyl-2-nitronate (anionic); Cyberlindnera mrakii [Kido 1984c]
- 10 mM for butyl 1-nitronate (pH and temperature not specified in the publication); Neurospora crassa [Torres-Guzman 2021]
- 10 mM for butyl-1-nitronate (in 50 mM Tris-HCl, pH 8 at 30°C); Neurospora crassa [Francis 2005]
- 10 mM for ethyl nitronate (pH 11, 30°C); Cyberlindnera saturnus [Smitherman 2013]
- 10.6 mM for nitroethane (at pH 6.5 and 28°C); Metarhizium brunneum [Cervantes Quintero 2020]
- 11 mM for ethylnitronate (30°C, pH 9.5, mutant enzyme H196N); Neurospora crassa [Francis 2008]
- 12 mM for 3-nitropropionic acid (at pH 7.4 and 30°C); Neurospora crassa [Vodovoz 2020]
- 12.9 mM for 1-Nitropropane (at pH 6.5 and 28°C); Metarhizium brunneum [Cervantes Quintero 2020]
- 13 mM for nitroethane (at pH 9.0 and 30°C); Neurospora crassa [Francis 2006]
- 13.6 mM for 1-Nitropropane (at pH 6.5 and 28°C); Metarhizium brunneum [Cervantes Quintero 2020]
- 134.9 mM for 2-Nitropropane (at pH 6.5 and 28°C); Metarhizium brunneum [Cervantes Quintero 2020]
- 147.8 mM for nitroethane (at pH 6.5 and 28°C); Metarhizium brunneum [Cervantes Quintero 2020]
- 148.5 mM for 2-Nitropropane (at pH 6.5 and 28°C); Metarhizium brunneum [Cervantes Quintero 2020]
- 15 mM for 1-nitrobutane (in 50 mM Tris-Cl, pH 8 at 30°C); Neurospora crassa [Francis 2005]
- 15.9 mM for ethylnitronate (30°C, pH 9.5, wild-type enzyme); Neurospora crassa [Francis 2008]
- 17.9 mM for 1-nitrobutane (in 50 mM Tris-HCl, pH 8 at 30°C); Neurospora crassa [Francis 2005]
- 19 mM for nitroethane (at pH 8.0 and 30°C); Neurospora crassa [Francis 2006]
- 19.2 mM for 2-Nitropropane; Cyberlindnera mrakii [Kido 1978a]
- 2-3 mM for nitroethane (neutral form of substrate); Neurospora crassa [Gorlatova 1998]
- 2.8 mM for 2-Nitropropane (at pH 6.5 and 28°C); Metarhizium brunneum [Cervantes Quintero 2020]
- 20 mM for 1-Nitropropane (neutral form of substrate); Neurospora crassa [Gorlatova 1998]
- 20 mM for ethyl nitronate (pH 5.5, 30°C); Cyberlindnera saturnus [Smitherman 2013]
- 20.1 mM for nitroethane (at pH 6.5 and 28°C); Metarhizium brunneum [Cervantes Quintero 2020]
- 21.3 mM for 2-Nitropropane; Cyberlindnera mrakii [Kido 1976a]
- 21.3 mM for 2-Nitropropane (neutral form of substrate); Cyberlindnera mrakii [Kido 1984a]
- 21.3 mM for 2-Nitropropane (neutral form of the substrate); Cyberlindnera mrakii [Kido 1984a]
- 23 mM for nitroethane (neutral form of substrate); Neurospora crassa [Gorlatova 1998]
- 24 mM for 1-Nitropropane (in 50 mM Tris-HCl, pH 8 at 30°C); Neurospora crassa [Francis 2005]
- 24 mM for 1-Nitropropane (pH and temperature not specified in the publication); Neurospora crassa [Torres-Guzman 2021]
- 24.3 mM for nitroethane; Cyberlindnera mrakii [Kido 1976a]
- 24.3 mM for nitroethane (neutral form of substrate); Cyberlindnera mrakii [Kido 1984a]
- 24.3 mM for nitroethane (neutral form of the substrate); Cyberlindnera mrakii [Kido 1984a]
- 25.6 mM for 1-Nitropropane; Cyberlindnera mrakii [Kido 1976a]
- 25.6 mM for 1-Nitropropane (neutral form of substrate); Cyberlindnera mrakii [Kido 1984a]
- 25.6 mM for 1-Nitropropane (neutral form of the substrate); Cyberlindnera mrakii [Kido 1984a]
- 29 mM for 1-nitroethane (pH and temperature not specified in the publication); Neurospora crassa [Torres-Guzman 2021]
- 29 mM for nitroethane (in 50 mM Tris-HCl, pH 8 at 30°C); Neurospora crassa [Francis 2005]
- 3.08 mM for 3-Nitro-2-pentanol; Fusarium oxysporum [Kido 1978b]
- 3.1 mM for 2-Nitropropane (anionic form of substrate); Neurospora crassa [Gorlatova 1998]
- 3.1 mM for ethyl nitronate (in 50 mM Tris-HCl, pH 8 at 30°C); Neurospora crassa [Francis 2005]
- 3.1 mM for ethyl nitronate (pH and temperature not specified in the publication); Neurospora crassa [Torres-Guzman 2021]
- 3.1 mM for propyl-2-nitronate (anionic form of substrate); Neurospora crassa [Gorlatova 1998]
- 3.13 mM for nitroethane (anionic form of substrate); Cyberlindnera mrakii [Kido 1984a]
- 3.13 mM for nitroethane (anionic form of the substrate); Cyberlindnera mrakii [Kido 1984a]
- 3.23 mM for 1-Nitropropane (anionic form of substrate); Cyberlindnera mrakii [Kido 1984a]
- 3.23 mM for 1-Nitropropane (anionic form of the substrate); Cyberlindnera mrakii [Kido 1984a]
- 3.4 mM for ethyl nitronate (at pH 8.0 and 30°C); Neurospora crassa [Francis 2006]
- 3.4 mM for nitroethane (at pH 6.5 and 28°C); Metarhizium brunneum [Cervantes Quintero 2020]
- 33 mM for 2-Nitropropane (neutral form of substrate); Neurospora crassa [Gorlatova 1998]
- 34.3 mM for 1-Nitropropane (at pH 6.5 and 28°C); Metarhizium brunneum [Cervantes Quintero 2020]
- 4 mM for ethyl nitronate (pH 6, 30°C); Cyberlindnera saturnus [Smitherman 2013]
- 4 mM for ethyl nitronate (pH 8, 30°C); Cyberlindnera saturnus [Smitherman 2013]
- 4.2 mM for 3-Nitro-2-butanol; Cyberlindnera mrakii [Kido 1984a]
- 4.2 mM for 3-Nitro-2-butanol (neutral form of substrate); Cyberlindnera mrakii [Kido 1976a]
- 4.2 mM for 3-Nitro-2-butanol (neutral form of the substrate); Cyberlindnera mrakii [Kido 1984a]
- 4.32 mM for 2-Nitropropane (at pH 6.5 and 28°C); Metarhizium brunneum [Cervantes Quintero 2020]
- 45.1 mM for nitroethane (at pH 6.5 and 28°C); Metarhizium brunneum [Cervantes Quintero 2020]
- 5 mM for ethylnitronate (pH 7.5, 30°C, recombinant enzyme); Pseudomonas aeruginosa [Salvi 2014]
- 5 mM for propyl 1-nitronate (pH and temperature not specified in the publication); Neurospora crassa [Torres-Guzman 2021]
- 5.1 mM for ethyl nitronate (at pH 6.0 and 30°C); Neurospora crassa [Francis 2006]
- 5.5 mM for propyl-1-nitronate (in 50 mM Tris-HCl, pH 8 at 30°C); Neurospora crassa [Francis 2005]
- 5.6 mM for 2-Nitropropane (at pH 6.5 and 28°C); Metarhizium brunneum [Cervantes Quintero 2020]
- 50.6 mM for nitroethane (at pH 6.5 and 28°C); Metarhizium brunneum [Cervantes Quintero 2020]
- 57 mM for 1-Nitropropane; Cyberlindnera mrakii [Kido 1984b]
- 6 mM for 2-Nitropropane (anionic form of substrate); Neurospora crassa [Gorlatova 1998]
- 6 mM for ethyl nitronate (anionic form of substrate); Neurospora crassa [Gorlatova 1998]
- 6 mM for propyl-1-nitronate (pH 7.5, 30°C, recombinant enzyme); Pseudomonas aeruginosa [Salvi 2014]
- 6.8 mM for 3-Nitro-2-pentanol; Cyberlindnera mrakii [Kido 1976a]
- 6.8 mM for nitroethane; Cyberlindnera mrakii [Kido 1976a]
- 6.8 mM for nitroethane (neutral form of substrate); Cyberlindnera mrakii [Kido 1984a]
- 6.8 mM for nitroethane (neutral form of the substrate); Cyberlindnera mrakii [Kido 1984a]
- 7.1 mM for 1-nitropentane (in 50 mM Tris-HCl, pH 8 at 30°C); Neurospora crassa [Francis 2005]
- 7.4 mM for 2-Nitropropane; Fusarium oxysporum [Kido 1978b]
- 8.3 mM for 1-Nitropropane (anionic form of substrate); Neurospora crassa [Gorlatova 1998]
- 8.3 mM for propyl-1-nitronate (anionic form of substrate); Neurospora crassa [Gorlatova 1998]
- 9.5 mM for ethyl nitronate (at pH 9.0 and 30°C); Neurospora crassa [Francis 2006]
- 91.4 mM for 1-Nitropropane (at pH 6.5 and 28°C); Metarhizium brunneum [Cervantes Quintero 2020]

kcat:
- kcat at different conditions, overview, effects of presence of superoxide dimutase or catalase on the turnover rate of the enzyme; Neurospora crassa [Francis 2005]
- kinetic parameters of reductive half reaction; Cyberlindnera mrakii [Francis 2009b]
- 0.82 s-1 for 2-Nitropropane (pH 8.0, 30°C); Neurospora crassa [Francis 2005]
- 1.3 s-1 for 1-nitrohexane (pH 8.0, 30°C); Neurospora crassa [Francis 2005]
- 1.5 s-1 for 1-nitrohexane (in 50 mM Tris-HCl, pH 8 at 30°C); Neurospora crassa [Francis 2005]
- 1.7 s-1 for 1-nitrohexane (pH 8.0, 30°C); Neurospora crassa [Francis 2005]
- 11 s-1 for nitroethane (at pH 8.0 and 30°C); Neurospora crassa [Francis 2006]
- 11 s-1 for nitroethane (pH 8.0, 30°C); Neurospora crassa [Francis 2005]
- 1120 s-1 for propyl-1-nitronate (pH 7.5, 30°C, recombinant enzyme); Pseudomonas aeruginosa [Salvi 2014]
- 130 s-1 for ethyl nitronate (at pH 6.0 and 30°C); Neurospora crassa [Francis 2006]
- 1300 s-1 for 1-Nitropropane (anionic form of substrate); Neurospora crassa [Gorlatova 1998]
- 1300 s-1 for propionate-3-nitronate (pH 7.5, 30°C, recombinant enzyme); Pseudomonas aeruginosa [Salvi 2014]
- 1300 s-1 for propyl-1-nitronate (anionic form of substrate); Neurospora crassa [Gorlatova 1998]
- 14 s-1 for 1-nitroethane (pH and temperature not specified in the publication); Neurospora crassa [Torres-Guzman 2021]
- 14 s-1 for nitroethane (in 50 mM Tris-HCl, pH 8 at 30°C); Neurospora crassa [Francis 2005]
- 15 s-1 for propyl-2-nitronate (pH 8.0, 30°C); Neurospora crassa [Francis 2005]
- 16.2 s-1 for ethylnitronate (30°C, pH 9.5, wild-type enzyme); Neurospora crassa [Francis 2008]
- 160 s-1 for 2-Nitropropane (neutral form of substrate); Neurospora crassa [Gorlatova 1998]
- 185 s-1 for ethylnitronate (30°C, pH 9.5, mutant enzyme H196N); Neurospora crassa [Francis 2008]
- 20 s-1 for 1-Nitropropane (in 50 mM Tris-HCl, pH 8 at 30°C); Neurospora crassa [Francis 2005]
- 20 s-1 for 1-Nitropropane (pH and temperature not specified in the publication); Neurospora crassa [Torres-Guzman 2021]
- 2000 s-1 for ethyl nitronate (anionic form of substrate); Neurospora crassa [Gorlatova 1998]
- 2000 s-1 for nitroethane (anionic form of substrate); Neurospora crassa [Gorlatova 1998]
- 21 s-1 for hexyl-1-nitronate (pH 8.0, 30°C); Neurospora crassa [Francis 2005]
- 22 s-1 for hexyl 1-nitronate (pH and temperature not specified in the publication); Neurospora crassa [Torres-Guzman 2021]
- 22 s-1 for hexyl-1-nitronate (in 50 mM Tris-HCl, pH 8 at 30°C); Neurospora crassa [Francis 2005]
- 25 s-1 for ethyl nitronate (at pH 9.0 and 30°C); Neurospora crassa [Francis 2006]
- 29 s-1 for propyl-2-nitronate (pH 8.0, 30°C); Neurospora crassa [Francis 2005]
- 3 s-1 for 1-nitropentane (pH 8.0, 30°C); Neurospora crassa [Francis 2005]
- 3.5 s-1 for nitroethane (pH 8.0, 30°C); Neurospora crassa [Francis 2005]
- 3.6 s-1 for 1-nitrobutane (pH 8.0, 30°C); Neurospora crassa [Francis 2005]
- 300 s-1 for propionate 3-nitronate (at pH 7.4 and 30°C); Neurospora crassa [Vodovoz 2020]
- 32 s-1 for nitroethane (neutral form of substrate); Neurospora crassa [Gorlatova 1998]
- 35 s-1 for 1-Nitropropane (neutral form of substrate); Neurospora crassa [Gorlatova 1998]
- 35 s-1 for pentyl-1-nitronate (pH 8.0, 30°C); Neurospora crassa [Francis 2005]
- 350 s-1 for ethylnitronate (pH 7.5, 30°C, recombinant enzyme); Pseudomonas aeruginosa [Salvi 2014]
- 4.3 s-1 for 1-nitropentane (in 50 mM Tris-HCl, pH 8 at 30°C); Neurospora crassa [Francis 2005]
- 4.4 s-1 for 3-nitropropionate (pH 7.4, 30°C); Neurospora crassa [Francis 2012]
- 4.4 s-1 for 3-nitropropionate (pH and temperature not specified in the publication); Neurospora crassa [Torres-Guzman 2021]
- 4.9 s-1 for nitroethane (at pH 9.0 and 30°C); Neurospora crassa [Francis 2006]
- 40 s-1 for ethyl nitronate (pH 11, 30°C); Cyberlindnera saturnus [Smitherman 2013]
- 40 s-1 for ethyl nitronate (pH 6, 30°C); Cyberlindnera saturnus [Smitherman 2013]
- 40 s-1 for ethyl nitronate (pH 8.0, 30°C); Neurospora crassa [Francis 2005]
- 4100 s-1 for ethyl nitronate (pH 5.5, 30°C); Cyberlindnera saturnus [Smitherman 2013]
- 42 s-1 for 3-nitropropionic acid (at pH 7.4 and 30°C); Neurospora crassa [Vodovoz 2020]
- 42 s-1 for butyl-1-nitronate (pH 8.0, 30°C); Neurospora crassa [Francis 2005]
- 42 s-1 for propyl-1-nitronate (pH 8.0, 30°C); Neurospora crassa [Francis 2005]
- 430 s-1 for propionate-3-nitronate (pH 7.4, 30°C); Neurospora crassa [Francis 2012]
- 430 s-1 for propionate-3-nitronate (pH and temperature not specified in the publication); Neurospora crassa [Torres-Guzman 2021]
- 5.9 s-1 for 1-nitrobutane (pH 8.0, 30°C); Neurospora crassa [Francis 2005]
- 51 s-1 for ethyl nitronate (in 50 mM Tris-HCl, pH 8 at 30°C); Neurospora crassa [Francis 2005]
- 51 s-1 for ethyl nitronate (pH and temperature not specified in the publication); Neurospora crassa [Torres-Guzman 2021]
- 55 s-1 for butyl 1-nitronate (pH and temperature not specified in the publication); Neurospora crassa [Torres-Guzman 2021]
- 55 s-1 for butyl-1-nitronate (in 50 mM Tris-HCl, pH 8 at 30°C); Neurospora crassa [Francis 2005]
- 56 s-1 for butyl-1-nitronate (pH 8.0, 30°C); Neurospora crassa [Francis 2005]
- 57 s-1 for ethyl nitronate (at pH 8.0 and 30°C); Neurospora crassa [Francis 2006]
- 57 s-1 for ethylnitronate (pH 8.0, 30°C); Neurospora crassa [Francis 2005]
- 6.2 s-1 for 1-nitrobutane (in 50 mM Tris-Cl, pH 8 at 30°C); Neurospora crassa [Francis 2005]
- 60 s-1 for propyl 1-nitronate (pH and temperature not specified in the publication); Neurospora crassa [Torres-Guzman 2021]
- 60 s-1 for propyl-1-nitronate (in 50 mM Tris-HCl, pH 8 at 30°C); Neurospora crassa [Francis 2005]
- 6400 s-1 for 2-Nitropropane (anionic form of substrate); Neurospora crassa [Gorlatova 1998]
- 6400 s-1 for propyl-2-nitronate (anionic form of substrate); Neurospora crassa [Gorlatova 1998]
- 775 s-1 for propionate-3-nitronate (pH 7.4, 30°C); Cyberlindnera saturnus [Francis 2012]
- 8.3 s-1 for 1-Nitropropane (pH 8.0, 30°C); Neurospora crassa [Francis 2005]
- 800 s-1 for propionate 3-nitronate (at pH 7.5 and 30°C); Cyberlindnera saturnus [Agniswamy 2018]
- 840 s-1 for ethyl nitronate (pH 8, 30°C); Cyberlindnera saturnus [Smitherman 2013]
- 860 s-1 for propionate 3-nitronate (pH 5.5, 30°C); Cyberlindnera saturnus [Smitherman 2013]

Enzyme: EC 1.13.12.16: nitronate monooxygenase.

References:
[Kido 1984a] Kido, T.; Tanizawa, K.; Inagaki, K.; Yoshimura, T.; Ishida, M.; Hashizume, K.; Soda, K. 2-Nitropropane dioxygenase from Hansenula mrakii: re-characterization of the enzyme and oxidation of anionic nitroalkanes (1984), Agric. Biol. Chem., 48, 2549-2554.
[Kido 1976a] Kido, T.; Soda, K.; Suzuki, T.; Asada, K. A new oxygenase, 2-nitropropane dioxygenase of Hansenula mrakii. Enzymologic and spectrophotometric properties (1976), J. Biol. Chem., 251, 6994-7000.
[Kido 1978a] Kido, T.; Soda, K.; Asada, K. Properties of 2-nitropropane dioxygenase of Hansenula mrakii. Formation and participation of superoxide (1978), J. Biol. Chem., 253, 226-232.
[Kido 1978b] Kido, T.; Hashizume, K.; Soda, K. Purification and properties of nitroalkane oxidase from Fusarium oxysporum (1978), J. Bacteriol., 133, 53-58.
[Kido 1984b] Kido, T.; Tanizawa, K.; Ishida, M.; Inagaki, K.; Soda, K. Characterization of primary nitroalkane oxidation by 2-nitropropane dioxygenase (1984), Agric. Biol. Chem., 48, 1361-1362.
[Kido 1984c] Kido, T.; Soda, K. Oxidation of anionic nitroalkanes by flavoenzymes, and participation of superoxide anion in the catalysis (1984), Arch. Biochem. Biophys., 234, 468-475.
[Gorlatova 1998] Gorlatova, N.; Tchorzewski, M.; Kurihara, T.; Soda, K.; Esaki, N. Purification, characterization, and mechanism of a flavin mononucleotide-dependent 2-nitropropane dioxygenase from Neurospora crassa (1998), Appl. Environ. Microbiol., 64, 1029-1033.
[Gadda 1999] Gadda, G.; Fitzpatrick, P.F. Substrate specificity of a nitroalkane-oxidizing enzyme (1999), Arch. Biochem. Biophys., 363, 309-313.
[Francis 2005] Francis, K.; Russell, B.; Gadda, G. Involvement of a flavosemiquinone in the enzymatic oxidation of nitroalkanes catalyzes by 2-nitropropane dioxygenase (2005), J. Biol. Chem., 280, 5195-5204.
[Francis 2006] Francis, K.; Gadda, G. Probing the chemical steps of nitroalkane oxidation catalyzed by 2-nitropropane dioxygenase with solvent viscosity, pH, and substrate kinetic isotope effects (2006), Biochemistry, 45, 13889-13898.
[Ha 2006] Ha, J.Y.; Min, J.Y.; Lee, S.K.; Kim, H.S.; Kim, d.o.J.; Kim, K.H.; Lee, H.H.; Kim, H.K.; Yoon, H.J.; Suh, S.W. Crystal structure of 2-nitropropane dioxygenase complexed with FMN and substrate. Identification of the catalytic base (2006), J. Biol. Chem., 281, 18660-18667.
[Mijatovic 2008] Mijatovic, S.; Gadda, G. Oxidation of alkyl nitronates catalyzed by 2-nitropropane dioxygenase from Hansenula mrakii (2008), Arch. Biochem. Biophys., 473, 61-68.
[Francis 2008] Francis, K.; Gadda, G. The nonoxidative conversion of nitroethane to ethylnitronate in Neurospora crassa 2-nitropropane dioxygenase is catalyzed by Histidine 196 (2008), Biochemistry, 47, 9136-9144.
[Gadda 2009] Gadda, G.; Francis, K. Nitronate monooxygenase, a model for anionic flavin semiquinone intermediates in oxidative catalysis (2009), Arch. Biochem. Biophys., 493, 53-61.
[Francis 2009b] Francis, K.; Gadda, G. Kinetic evidence for an anion binding pocket in the active site of nitronate monooxygenase (2009), Bioorg. Chem., 37, 167-172.
[Balogh-Hergovich 1996] Balogh-Hergovich, E.; Kaizer, J.; Speier, G. Copper mediated conversion of nitro compounds to aldehydes or ketones by dioxygen (1996), Chem. Lett., 25, 573-574.
[Francis 2012] Francis, K.; Nishino, S.F.; Spain, J.C.; Gadda, G. A novel activity for fungal nitronate monooxygenase: detoxification of the metabolic inhibitor propionate-3-nitronate (2012), Arch. Biochem. Biophys., 521, 84-89.
[Smitherman 2013] Smitherman, C.; Gadda, G. Evidence for a transient peroxynitro acid in the reaction catalyzed by nitronate monooxygenase with propionate 3-nitronate (2013), Biochemistry, 52, 2694-2704.
[Klinkenberg 2013] Klinkenberg, L.G.; Karakousis, P.C. Rv1894c is a novel hypoxia-induced nitronate monooxygenase required for Mycobacterium tuberculosis virulence (2013), J. Infect. Dis., 207, 1525-1534.
[Vercammen 2015] Vercammen, K.; Wei, Q.; Charlier, D.; Doetsch, A.; Hauessler, S.; Schulz, S.; Salvi, F.; Gadda, G.; Spain, J.; Rybtke, M.L.; Tolker-Nielsen, T.; Dingemans, J.; Ye, L.; Cornelis, P. Pseudomonas aeruginosa LysR PA4203 regulator NmoR acts as a repressor of the PA4202 nmoA gene, encoding a nitronate monooxygenase (2015), J. Bacteriol., 197, 1026-1039 .
[Salvi 2014] Salvi, F.; Agniswamy, J.; Yuan, H.; Vercammen, K.; Pelicaen, R.; Cornelis, P.; Spain, J.C.; Weber, I.T.; Gadda, G. The combined structural and kinetic characterization of a bacterial nitronate monooxygenase from Pseudomonas aeruginosa PAO1 establishes NMO class I and II (2014), J. Biol. Chem., 289, 23764-23775 .
[Cervantes Quintero 2020] Cervantes Quintero, K.Y.; Padilla Guerrero, I.E.; Torres Guzman, J.C.; Villa Martinez, B.G.; Valencia Felix, A.; Gonzalez Hernandez, G.A. Members of the nitronate monooxygenase gene family from Metarhizium brunneum are induced during the process of infection to Plutella xylostella (2020), Appl. Microbiol. Biotechnol., 104, 2987-2997 .
[Torres-Guzman 2021] Torres-Guzman, J.; Padilla-Guerrero, I.; Cervantes-Quintero, K.; Martinez-Vazquez, A.; Ibarra-Guzman, M.; Gonzalez-Hernandez, G. Peculiarities of nitronate monooxygenases and perspectives for in vivo and in vitro applications (2021), Appl. Microbiol. Biotechnol., 105, 8019-8032 .
[Vodovoz 2020] Vodovoz, M.; Gadda, G. Kinetic solvent viscosity effects reveal a protein isomerization in the reductive half-reaction of Neurospora crassa class II nitronate monooxygenase (2020), Arch. Biochem. Biophys., 695, 108625 .
[Su 2019] Su, D.; Kabir, M.P.; Orozco-Gonzalez, Y.; Gozem, S.; Gadda, G. Fluorescence properties of flavin semiquinone radicals in nitronate monooxygenase (2019), ChemBioChem, 20, 1646-1652 .
[Agniswamy 2018] Agniswamy, J.; Reis, R.A.G.; Wang, Y.F.; Smitherman, C.; Su, D.; Weber, I.; Gadda, G. Crystal structure of yeast nitronate monooxygenase from Cyberlindnera saturnus (2018), Proteins, 86, 599-605 .